Pathway figure: Toll-Like Receptor (TLR)-Associated Sequence Variants and Prostate Cancer Risk among Men of African Descent
Paper: Toll-Like Receptor (TLR)-Associated Sequence Variants and Prostate Cancer Risk among Men of African Descent. Erica N. Rogers, et al. Genes Immun. 2013 Sep;14(6):347-355. PMC3743959, F1
Automatic matches of the figure's words to Homo sapiens gene names (unchecked): LPA, CD14, TNF, BTK, IRAK4, TRAF6, IRAK3, TOLLIP, IRAK2, CASP3, NFKB1, TLR2, TLR6, TIRAP, MYD88

Caption: The Toll-like Receptor (TLR) signaling pathway is initiated via activation of TLRs, followed by adaptor complex formation, IRAK and/or TRAF6 activation to induce subsequent MAPK, NFκB, and interferon regulatory factor (IRF) activation, nuclear translocation and regulation of pro- or anti-inflammatory gene expression. Abbreviations: LPS, lipopolysaccharides; PGN, proteoglycans; LTA, lipoteichoic acid; TNF, tumor necrosis factor; IRAK, interleukin-1 receptor-associated kinase; MAPKs, mitogen-activated protein kinases.
